Organism: Zymomonas mobilis subsp. mobilis (strain ATCC 31821 / ZM4 / CP4)

Member: Gluconate permease, gene gntP (ZMO1756), UniProt Q9Z670
  Location: Cell membrane; Multi-pass membrane protein

Pathway: D-gluconate degradation (carbohydrate acid metabolism) in Zymomonas mobilis subsp. mobilis (strain ATCC 31821 / ZM4 / CP4).
